# T-box(Pro) regulon

Organism: Bacillus cereus ATCC 14579
Source: RegPrecise 3
Regulator type: RNA regulatory element
Size: 1 genes in 1 operons
Method: comparative genomics reconstruction; positions are relative to the first gene's start codon

Regulated operons:
- proS2. Element: TTATAACGATGAAAA... at -253 (score 109.2). Genes: proS2 (BC0439): Prolyl-tRNA synthetase (EC 6.1.1.15).

Biological process: Amino acid metabolism
Effector: Pro-tRNA
Regulator family: RF00230
Regulog: T-box(Pro) - Bacillales
